# MAGEA3-TRIM28 complex

Organism: Homo sapiens
Source: CORUM
Cell line: HEK293 cells
Purification: coimmunoprecipitation; tandem affinity purification
Reference: PMID 20864041

Subunits (2):
- TRIM28 (tripartite motif containing 28): Transcription intermediary factor 1-beta
- MAGEA3 (MAGE family member A3): Melanoma-associated antigen 3

Functions: ubiquitin ligase complex; ubiquitin-dependent protein catabolic process
Disease: In an orthotopic xenograft model of thyroid cancer, overexpression of MAGE-A3 promotes increased cell proliferation and primary tumor size, as well as increased number and size of lung metastatic foci (PMID: 18829569).
